RHEA:19437: nicotinate glucosyltransferase

Enzyme classification: EC 2.4.1.196, nicotinate glucosyltransferase
Equation: nicotinate + UDP-alpha-D-glucose = N-(beta-D-glucosyl)nicotinate + UDP
Participants:
- nicotinate: CHEBI:32544; formula C6H4NO2, charge -1; SMILES O=C([O-])c1cccnc1
- UDP-alpha-D-glucose [UDP-α-D-glucose(2−)]: CHEBI:58885; formula C15H22N2O17P2, charge -2; SMILES O=c1ccn([C@@H]2O[C@H](COP(=O)([O-])OP(=O)([O-])O[C@H]3O[C@H](CO)[C@@H](O)[C@H](O)[C@H]3O)[C@@H](O)[C@H]2O)c(=O)[nH]1
- N-(beta-D-glucosyl)nicotinate [N-(β-D-glucosyl)nicotinate]: CHEBI:49125; formula C12H15NO7, charge 0; SMILES O=C([O-])c1ccc[n+]([C@@H]2O[C@H](CO)[C@@H](O)[C@H](O)[C@H]2O)c1
- UDP [UDP(3−)]: CHEBI:58223; formula C9H11N2O12P2, charge -3; SMILES O=c1ccn([C@@H]2O[C@H](COP(=O)([O-])OP(=O)([O-])[O-])[C@@H](O)[C@H]2O)c(=O)[nH]1
Reaction SMILES (left to right): O=C([O-])C1=CC=CN=C1.O=C1C=CN([C@@H]2O[C@H](COP(=O)([O-])OP(=O)([O-])O[C@H]3O[C@H](CO)[C@@H](O)[C@H](O)[C@H]3O)[C@@H](O)[C@H]2O)C(=O)N1>>O=C([O-])C1=C[N+]([C@@H]2O[C@H](CO)[C@@H](O)[C@H](O)[C@H]2O)=CC=C1.O=C1C=CN([C@@H]2O[C@H](COP(=O)([O-])OP(=O)([O-])[O-])[C@@H](O)[C@H]2O)C(=O)N1
Status: approved, chemically balanced.
Gene Ontology function: GO:0050139 nicotinate-N-glucosyltransferase activity
Cross-references: MetaCyc NICOTINATE-GLUCOSYLTRANSFERASE-RXN; KEGG R01722
Comment: Published in: Upmeier, B., Thomzik, J.E. and Barz, W. Enzymatic studies on the reversible synthesis of nicotinic acid-N-glucoside in heterotrophic parsley cell suspension cultures. Z. Naturforsch. C: Biosci. 43 (1988) 835–842.
